MNXR161183: Phospholipid: diacylglycerol acyltransferase (16:1(9Z)/20:4(5Z,8Z,11Z,14Z)/20:4(5Z,8Z,11Z,14Z))

Reaction: 1,2-Diacyl-sn-glycerol(16:1(9Z)/20:4(5Z,8Z,11Z,14Z)) + Phosphatidylcholine(18:0/20:4(5Z,8Z,11Z,14Z)) = 1-18:0-2-lysophosphatidylcholine + Triacylglycerol (16:1(9Z)/20:4(5Z,8Z,11Z,14Z)/20:4(5Z,8Z,11Z,14Z))
Not balanced or not checked.
Compounds:
- 1,2-Diacyl-sn-glycerol(16:1(9Z)/20:4(5Z,8Z,11Z,14Z)) (MNXM1091528; biggM:12dgr1619Z204n6)
- Phosphatidylcholine(18:0/20:4(5Z,8Z,11Z,14Z)) (MNXM1093758; biggM:pc180204n6)
- 1-18:0-2-lysophosphatidylcholine (MNXM1091651; biggM:1agpc180)
- Triacylglycerol (16:1(9Z)/20:4(5Z,8Z,11Z,14Z)/20:4(5Z,8Z,11Z,14Z)) (MNXM1094201; biggM:tag1619Z204n6204n6)

The same reaction in each source database:
- BiGG PLDAGAT_HDE_ARA_ARA_PC_4_c (Phospholipid: diacylglycerol acyltransferase (16:1(9Z)/20:4(5Z,8Z,11Z,14Z)/20:4(5Z,8Z,11Z,14Z))): 1-18:0-2-lysophosphatidylcholine + Triacylglycerol (16:1(9Z)/20:4(5Z,8Z,11Z,14Z)/20:4(5Z,8Z,11Z,14Z)) = Phosphatidylcholine(18:0/20:4(5Z,8Z,11Z,14Z)) + 1,2-Diacyl-sn-glycerol(16:1(9Z)/20:4(5Z,8Z,11Z,14Z))
